A compound

[Properties]
* Formula: C18H34O2
* Exact mass: 282.2559
* Mol weight: 282.46

[Classification]
* Lipids > FA  Fatty acyls > FA01 Fatty Acids and Conjugates > FA0103 Unsaturated fatty acids > Monounsaturated fatty acids
* Phytochemical compounds > Fatty acids related compounds > Fatty acids > Unsaturated fatty acids

Name of this compound: (11E)-Octadecenoic acid
KEGG compound C08367
Also called: Vaccenic acid; trans-11-Octadecenoic acid

[Cross-references]
* CAS: 693-72-1
* PubChem: 10563
* LIPIDMAPS: LMFA01030077
* KNApSAcK: C00001240
* NIKKAJI: J6.936A
